MNXR175679: NADPH2:quinone reductase

Reaction: a quinone + NADPH = NADP(+) + a 1,4-benzosemiquinone
Not balanced or not checked.
Compounds:
- a quinone (MNXM2499; metacycM:Quinones), C6O2*4, charge 0, SMILES [*]C1=C([*])C(=O)C([*])=C([*])C1=O
- NADPH (MNXM738702; chebi:57783), C21H26N7O17P3, charge -4, SMILES NC(=O)C1=CN([C@@H]2O[C@H](COP(=O)([O-])OP(=O)([O-])OC[C@H]3O[C@@H](N4C=NC5=C4N=CN=C5N)[C@H](OP(=O)([O-])[O-])[C@@H]3O)[C@@H](O)[C@H]2O)C=CC1
- NADP(+) (MNXM5; chebi:58349), C21H25N7O17P3, charge -3, SMILES NC(=O)C1=CC=C[N+]([C@@H]2O[C@H](COP(=O)([O-])OP(=O)([O-])OC[C@H]3O[C@@H](N4C=NC5=C4N=CN=C5N)[C@H](OP(=O)([O-])[O-])[C@@H]3O)[C@@H](O)[C@H]2O)=C1
- a 1,4-benzosemiquinone (MNXM730657; chebi:134225), C6HO2*4, charge 0, SMILES [*]C1=C([*])C(O)=C([*])C([*])=C1[O]
EC numbers: 1.6.5.5 (NADPH:quinone reductase)

The same reaction in each source database:
- ModelSEED rxn20657 (NADPH2:quinone reductase; NADPH:quinone oxidoreductase; NADPH:quinone reductase; QOR-RXN.c): NADPH + Quinones = NADP + Semiquinones
